CAMK1/F (CAMK1(1,  PNCK, G ,D))
Signalling relations curated in SPIKE. Organism: Homo sapiens.

Family with members: CAMK1, CAMK1G, CAMK1D, PNCK